2,4,6-trinitrotoluene + 2 NADPH + 2 H(+) = 2-hydroxylamino-4,6-dinitrotoluene + 2 NADP(+) + H2O
Rhea reaction RHEA:80099

Participants:
- 2,4,6-trinitrotoluene: CHEBI:46053; formula C7H5N3O6, charge 0; SMILES Cc1c([N+](=O)[O-])cc([N+](=O)[O-])cc1[N+](=O)[O-]
- 2 x NADPH [NADPH(4−)]: CHEBI:57783; formula C21H26N7O17P3, charge -4; SMILES NC(=O)C1=CN([C@@H]2O[C@H](COP(=O)([O-])OP(=O)([O-])OC[C@H]3O[C@@H](n4cnc5c(N)ncnc54)[C@H](OP(=O)([O-])[O-])[C@@H]3O)[C@@H](O)[C@H]2O)C=CC1
- 2 x H(+) [hydron]: CHEBI:15378; formula H, charge 1; SMILES [H+]
- 2-hydroxylamino-4,6-dinitrotoluene: CHEBI:19644; formula C7H7N3O5, charge 0; SMILES Cc1c(NO)cc([N+](=O)[O-])cc1[N+](=O)[O-]
- H2O [water]: CHEBI:15377; formula H2O, charge 0; SMILES O
- 2 x NADP(+) [NADP(3−)]: CHEBI:58349; formula C21H25N7O17P3, charge -3; SMILES NC(=O)c1ccc[n+]([C@@H]2O[C@H](COP(=O)([O-])OP(=O)([O-])OC[C@H]3O[C@@H](n4cnc5c(N)ncnc54)[C@H](OP(=O)([O-])[O-])[C@@H]3O)[C@@H](O)[C@H]2O)c1
Reaction SMILES (left to right): CC1=C([N+](=O)[O-])C=C([N+](=O)[O-])C=C1[N+](=O)[O-].NC(=O)C1=CN([C@@H]2O[C@H](COP(=O)([O-])OP(=O)([O-])OC[C@H]3O[C@@H](N4C=NC5=C4N=CN=C5N)[C@H](OP(=O)([O-])[O-])[C@@H]3O)[C@@H](O)[C@H]2O)C=CC1.NC(=O)C1=CN([C@@H]2O[C@H](COP(=O)([O-])OP(=O)([O-])OC[C@H]3O[C@@H](N4C=NC5=C4N=CN=C5N)[C@H](OP(=O)([O-])[O-])[C@@H]3O)[C@@H](O)[C@H]2O)C=CC1.[H+].[H+]>>CC1=C([N+](=O)[O-])C=C([N+](=O)[O-])C=C1NO.NC(=O)C1=CC=C[N+]([C@@H]2O[C@H](COP(=O)([O-])OP(=O)([O-])OC[C@H]3O[C@@H](N4C=NC5=C4N=CN=C5N)[C@H](OP(=O)([O-])[O-])[C@@H]3O)[C@@H](O)[C@H]2O)=C1.NC(=O)C1=CC=C[N+]([C@@H]2O[C@H](COP(=O)([O-])OP(=O)([O-])OC[C@H]3O[C@@H](N4C=NC5=C4N=CN=C5N)[C@H](OP(=O)([O-])[O-])[C@@H]3O)[C@@H](O)[C@H]2O)=C1.[H]O[H]
Status: approved, chemically balanced.

Literature: PMID:11055918
